# Alpha-2B adrenergic receptor (gene ADRA2B, UniProt O77700, BMDBP01819)

Organism: Bos taurus
Type: enzyme
General function: Involved in G-protein coupled receptor protein signalin
Specific function: Alpha-2 adrenergic receptors mediate the catecholamine-induced inhibition of adenylate cyclase through the action of G proteins.

## Associated metabolites
Adenosine monophosphate